Glyoxalase metabolism

Organism: Neospora caninum Liverpool
Source: Library of Apicomplexan Metabolic Pathways (LAMP)

The pathway map below for Neospora caninum is same as the glyoxalase metabolism pathway for Toxoplasma gondii. The orthologs of all the enzymes of this pathway in T. gondii and Plasmodium falciparum are also present in N. caninum. In Apicomplexa, D-lactate is produced in addition to L-lactate (glycolysis). The stereo-specificity of lactate dehydrogenase suggests the possibility of D-lactate being produced from methylglyoxal. In glycolysis, one of the intermediates is glycerone phosphate (dihydroxyacetone phosphate). The conversion of it to methylglyoxal, a toxic product can take place either spontaneously or by the action of enzyme methylglyoxal synthase in various organisms. In P. falciparum, there are no genes for methylglyoxal synthase identified and no enzymatic activity was experimentally detected. This suggests that this reaction takes place spontaneously. The genes for glyoxalase-I and glyoxalase-II are present in P. falciparum genome and their activities are also experimentally detected with parasite having 2-3 fold higher specific activities. The presence of different kinetic properties between enzymes from parasite material and from that of erythrocytes was also observed [1]. The genes for glyoxalase I and II were identified in N. caninum and T. gondii genomes. It suggests the presence of this pathway and production of D-lactate from methylglyoxal in N. caninum.

Sources and fates of metabolites:
- substrate Glycerone-P, from Glycolysis
- product D-Lactate, used in Host
- substrate Propane-1,2-diol, from Host
- substrate Glutathione, from Redox metabolism
- product Glutathione, used in Redox metabolism

Enzymes:
- Aldehyde reductase; EC Number: 1.1.1.21; Gene id: NCLIV_002950
- Aldehyde reductase; EC Number: 1.1.1.21; Gene id: NCLIV_036520
- Hydroxyacylglutathione hydrolase (Glyoxalase II); EC Number: 3.1.2.6; Gene id: NCLIV_023550
- Lactoylglutathione lyase (Glyoxalase I); EC Number: 4.4.1.5; Gene id: NCLIV_064370
